MetaCyc pathway: superpathway of L-homoserine and L-methionine biosynthesis

13 reactions in ModelSEED biochemistry, ordered through shared intermediates.

1. rxn00337 | ATP:L-aspartate 4-phosphotransferase | ATP + L-Aspartate <=> ADP + 4-Phospho-L-aspartate | EC 2.7.2.4; dG'0 4.6 +/- 0.0 kcal/mol (openTECR)
2. rxn01643 | L-Aspartate-4-semialdehyde:NADP+ oxidoreductase (phosphorylating) | NADP + Phosphate + L-Aspartate4-semialdehyde <=> NADPH + H+ + 4-Phospho-L-aspartate | EC 1.2.1.11; dG'0 -2.1 +/- 1.0 kcal/mol (openTECR)
3. rxn01301 | L-Homoserine:NAD+ oxidoreductase | NAD + L-Homoserine <=> NADH + H+ + L-Aspartate4-semialdehyde | EC 1.1.1.3; dG'0 2.8 +/- 0.0 kcal/mol (openTECR)
4. rxn01302 | L-homoserine:NADP+ oxidoreductase | NADP + L-Homoserine <=> NADPH + H+ + L-Aspartate4-semialdehyde | EC 1.1.1.3; dG'0 3.6 +/- 1.1 kcal/mol (openTECR)
5. rxn01304 | Succinyl-CoA:L-homoserine O-succinyltransferase | Succinyl-CoA + L-Homoserine => CoA + O-Succinyl-L-homoserine | EC 2.3.1.46
6. rxn15395 | O-Succinyl-L-homoserine succinate-lyase (adding cysteine) | L-Cysteine + O-Succinyl-L-homoserine => Succinate + H+ + L-Cystathionine | EC 2.5.1.48, 4.2.99.9
7. rxn42332 | unnamed reaction | L-Cystathionine <=> Homocysteine + Dehydroalanine
8. rxn00693 | 5-Methyltetrahydrofolate:L-homocysteine S-methyltransferase | Homocysteine + 5-Methyltetrahydrofolate => L-Methionine + Tetrahydrofolate | EC 2.1.1.13
9. rxn19904 | homoserine dehydrogenase | L-Homoserine + NAD-P-OR-NOP <=> H+ + L-Aspartate4-semialdehyde + NADH-P-OR-NOP | EC 1.1.1.3
10. rxn44493 | unnamed reaction | NH3 + Pyruvate => H2O + 2-iminopropanoate
11. rxn41492 | unnamed reaction | Dehydroalanine <=> 2-iminopropanoate | dG'0 0.0 +/- 0.0 kcal/mol (eQuilibrator)
12. rxn19900 | tetrahydropteroyltriglutamate methyltransferase | Homocysteine + 5-Methyltetrahydropteroyltri-L-glutamate => L-Methionine + tetrahydropteroyl tri-L-glutamate | EC 2.1.1.14
13. rxn45139 | unnamed reaction | Homocysteine + 5-METHYL-THF-GLU-N <=> L-Methionine + THF-GLU-N | EC 2.1.1.13

Classes: L-methionine De Novo Biosynthesis; L-methionine Biosynthesis; Proteinogenic Amino Acid Biosynthesis; Amino Acid Biosynthesis

Contained in: superpathway of S-adenosyl-L-methionine biosynthesis; superpathway of L-methionine biosynthesis (transsulfuration); superpathway of L-lysine, L-threonine and L-methionine biosynthesis I; aspartate superpathway

Contains: L-homoserine biosynthesis; L-methionine biosynthesis I